Ligand: Glycogen
Organism: Mus musculus

Receptors in cell-cell communication lists:
- Stbd1 (Starch-binding domain-containing protein 1): listed by MEBOCOST; metabolite receptor; PMID 20810658, 21893048, 32927708, 24837458